Organism: Chlorobaculum tepidum (strain ATCC 49652 / DSM 12025 / NBRC 103806 / TLS) (Chlorobium tepidum)

Member: Magnesium-chelatase 67 kDa subunit, gene bchD (CT1296), UniProt Q93SW0, EC 6.6.1.1
  protoporphyrin IX + Mg(2+) + ATP + H2O = Mg-protoporphyrin IX + ADP + phosphate + 3 H(+) [RHEA:13961]
  Function: Involved in bacteriochlorophyll biosynthesis; introduces a magnesium ion into protoporphyrin IX to yield Mg-protoporphyrin IX.
Member: Magnesium-chelatase 38 kDa subunit, gene bchI (CT1297), UniProt Q93SW1, EC 6.6.1.1
  protoporphyrin IX + Mg(2+) + ATP + H2O = Mg-protoporphyrin IX + ADP + phosphate + 3 H(+) [RHEA:13961]

Pathway: bacteriochlorophyll biosynthesis (porphyrin-containing compound metabolism) in Chlorobaculum tepidum (strain ATCC 49652 / DSM 12025 / NBRC 103806 / TLS) (Chlorobium tepidum).
